transcription initiation factor TFIID subunit 4
KEGG ortholog K03129
Symbol: TAF4

Pathways:
Basal transcription factors (map03022)
Huntington disease (map05016)

Diseases:
Autosomal dominant intellectual developmental disorder (H00773)
Spermatogenic failure (H01282)

Functional classification:
KEGG Orthology (KO) > Brite Hierarchies > Protein families: genetic information processing > Transcription machinery
KEGG Orthology (KO) > Brite Hierarchies > Protein families: genetic information processing > Chromosome and associated proteins
Transcription machinery > Eukaryotic type > RNA polymerase II system > Basal transcription factors > TFIID
Transcription machinery > Eukaryotic type > RNA polymerase II system > Coactivators > SAGA/TFTC/STAGA complex
Chromosome and associated proteins > Eukaryotic type > Histone modification proteins > HAT complexes > TFTC complex

Genes in model organisms:
Homo sapiens (human): TAF4, TAF4B
Mus musculus (house mouse): Taf4, Taf4b
Drosophila melanogaster (fruit fly): Taf4
Caenorhabditis elegans (nematode): taf-4
Arabidopsis thaliana (thale cress): TAF4B, TAF4
Rattus norvegicus (rat): Taf4b, Taf4
Danio rerio (zebrafish): taf4, taf4b, 101886077, taf4l
Oryza sativa japonica (Japanese rice): 4330186, 4333214

Cross-references:
GO: 0016251

References:
Mengus G et al. Human TAF(II)135 potentiates transcriptional activation by the AF-2s of the retinoic acid, vitamin D3, and thyroid hormone receptors in mammalian cells. Genes Dev 11:1381-95 (1997) PMID:9192867
Wolstein O et al. Specific interaction of TAFII105 with OCA-B is involved in activation of octamer-dependent transcription. J Biol Chem 275:16459-65 (2000) doi:10.1074/jbc.275.22.16459
Wu Y et al. Cyclic AMP-dependent modification of gonad-selective TAF(II)105 in a human ovarian granulosa cell line. J Cell Biochem 96:751-9 (2005) doi:10.1002/jcb.20577
